Emtricitabine
Homo sapiens, Comparative Toxicogenomics Database, MeSH D000068679

Emtricitabine binds to protein:
- ALB (PMID 15814459)
- DCK (PMID 17530837)

Emtricitabine results in decreased expression of protein:
- PRKN (PMID 31545371)

Interactions in context:
- [Emtricitabine co-treated with Tenofovir] results in increased expression of CDKN1A protein (PMID 31545371)
- DCK protein results in increased phosphorylation of and results in increased activity of Emtricitabine (PMID 17530837)
- [Emtricitabine co-treated with Tenofovir] results in decreased expression of PRKN protein (PMID 31545371)
- [Emtricitabine co-treated with Tenofovir] results in increased expression of TP53 protein (PMID 31545371)

Effects on cell and tissue processes:
- [Emtricitabine co-treated with Tenofovir] results in increased positive regulation of cellular senescence, in Aorta, Endothelial Cells, Cells, Cultured (PMID 31545371)
- Emtricitabine results in increased positive regulation of cellular senescence, in Aorta, Endothelial Cells, Cells, Cultured (PMID 31545371)
